sdfsfgsdfsd (PW122250)

Organism: Myxococcus xanthus DK1622
Category: Metabolic

Proteins
Chorismate synthase

Genes in the diagram
aroC